Type: peptide

Targets:
- B2 receptor [BDKRB2] (antagonist; pIC50 6.3; human; PMID 8302267)
- B2 receptor [Bdkrb2] (antagonist; pIC50 7.0; mouse; PMID 8302267)

Ligand: [Thi5,8,D-Phe7]bradykinin